Reaction: L-histidine (MNXM1107769) + L-asparagine (MNXM1107821) + L-valine (MNXM199) = Valyl-Histidyl-Asparagine (MNXM744974) + 2 H2O (WATER)
Mass and charge balanced.
Compounds:
- L-histidine (MNXM1107769; chebi:57595), C6H9N3O2, charge 0, SMILES [NH3+][C@@H](CC1=CNC=N1)C(=O)[O-]
- L-asparagine (MNXM1107821; chebi:58048), C4H8N2O3, charge 0, SMILES NC(=O)C[C@H]([NH3+])C(=O)[O-]
- L-valine (MNXM199; chebi:57762), C5H11NO2, charge 0, SMILES CC(C)[C@H]([NH3+])C(=O)[O-]
- Valyl-Histidyl-Asparagine (MNXM744974; biggM:valhisasn), C15H24N6O5, charge 0, SMILES CC(C)[C@@H](N)C(=O)N[C@@H](CC1=CNC=N1)C(=O)N[C@H](CC(N)=O)C(=O)O
- H2O (WATER; mnx:WATER), H2O, charge 0, SMILES [H]O[H]

The same reaction in each source database:
- BiGG: L-Asparagine + L-Histidine + L-Valine = 2 H2O H2O + Valyl-Histidyl-Asparagine
- VMH: 2 Water + Valyl-Histidyl-Asparagine => L-asparagine + L-histidine + L-valine

Names: Metabolism (Formation/Degradation) of ValHisAsn

Source identifiers: BiGG VALHISASNr, VMH VALHISASNr
MetaNetX MNXR163243
